A conserved parallel pathway for telomere protection
MTV sings jubilation for telomere biology in Drosophila. Lin Cheng, et al. Fly (Austin). 2018;12(1):41-45. PMC5927694, F1

A conserved parallel pathway for telomere protection. The 2 branches are centered around 2 related proteins: the ATM and the ATR checkpoint kinases. Both kinases act with their interacting proteins to control telomere integrity: ATM with the Mre11-Rad50-Nbs (MRN) complex and ATR with ATRIP. Contrary to the pathway relationship for the response to DNA damage, the downstream kinases CHK1 and CHK2 are not part of the pathway essential for telomere protection as indicated by the strikethrough.

Candidate Homo sapiens genes, from OCR of the figure and alias matching: ATRIP, ATR, ATM
